Lipid IV(A) biosynthesis in Gluconobacter oxydans (strain 621H) (Gluconobacter suboxydans)

Class: Glycolipid biosynthesis

Sub-pathway: lipid IV(A) from (3R)-3-hydroxytetradecanoyl-[acyl-carrier-protein] and UDP-N-acetyl-alpha-D-glucosamine
Step 6 of 6: Tetraacyldisaccharide 4'-kinase, gene lpxK (GOX1984), UniProt Q5FPH6, EC 2.7.1.130
  a lipid A disaccharide + ATP = a lipid IVA + ADP + H(+) [RHEA:67840]
  Evidence for the pathway: by sequence model
